ceritinib
Type: synthetic organic, approved drug

Targets:
ALK receptor tyrosine kinase [ALK] (inhibitor, inhibition, selective; pIC50 9.7; human; PMID 23742252)
fms related receptor tyrosine kinase 3 [FLT3] (inhibitor, inhibition; pIC50 7.2; human; PMID 23742252)
Insulin-like growth factor I receptor [IGF1R] (inhibitor, inhibition; pIC50 8.1; human; PMID 23742252)
Insulin receptor [INSR] (inhibitor, inhibition; pIC50 8.1; human; PMID 23742252)
testis specific serine kinase 1B [TSSK1B] (inhibitor, inhibition; pIC50 7.6; human; PMID 23742252)